Candidate Homo sapiens genes, from OCR of the figure and alias matching: TNF, BID, BAX, GSDME

Caption: Apoptotic caspase-mediated pyroptosis. This diagram illustrates the apoptotic signaling pathway, which can also lead to pyroptosis. The process is initiated by the binding of death ligands (such as TNF-α, FasL, or TRAIL) to their respective receptors (TNFR, Fas), triggering the activation of Caspase-8. In response to cellular stress, such as DNA damage or cytokine deprivation, BH3-only proteins are activated, which in turn modulate anti-apoptotic proteins like Bcl-2. The activation of Caspase-8 leads to the cleavage of Bid, generating tBid, which translocates to the mitochondria and interacts with Bax/Bak, facilitating the release of Cyt C from the mitochondria. This activation leads to the formation of the Apoptosome, which activates Caspase-9, and subsequently Caspase-3. Caspase-3 cleaves GSDME, releasing its active N-terminal fragment (GSDME-N), which forms pores in the cell membrane, ultimately resulting in pyroptosis. Additionally, in this pathway, PARP cleavage is also a key event in apoptosis, with its activation promoting cellular disassembly. Pyroptosis, as an inflammatory form of cell death, results from caspase activation, which causes the release of pro-inflammatory cytokines and the rupture of the cell membrane
Paper: Advances in research on the impact and mechanisms of pathogenic microorganism infections on pyroptosis. Pan Shang, et al. Front Microbiol. 2024;15(NA). PMC11671501, F3
Pathway figure: Apoptotic caspase-mediated pyroptosis
